SCF E3 ubiquitin ligase complex, FBXO4 variant
Organism: Homo sapiens
Complex Portal accession: CPX-7882
Also called: SCF-FBXO4 complex; CRL1-FBXO4 complex; SCF-FBX4 complex
Assembly: Heterotetramer

E3 ubiquitin ligase which catalyzes the transfer of ubiquitin from an E2 enzyme to a substrate bound to a substrate receptor by promoting the formation of an isopeptide bond between the Ub carboxy-terminus and specific lysine side chains on the substrate. SCF-FBXO4 target proteins include Thr-286-phosphorylated cyclin D1 (P24385) and the complex also mediates cyclin D1 polyubiquitination and proteasomal degradation in response to DNA damage.

Properties: The cullin protein (CUL1) acts as an assembly factor that provides a scaffold for assembly of a RING box-domain protein (RBX1), the adaptor protein (SKP1) and a substrate receptor. CUL1 consists of an N-terminal helical region that adopts a long stalk-like structure and binds the SKP1-F box protein, and a C-terminal globular domain that binds RBX1. CUL1 binds the SKP1-F box protein complex through the N-terminal portion of its first cullin repeat interacting with both SKP1 and the F-box motif

Gene Ontology: regulation of DNA damage checkpoint (GO:2000001); SCF ubiquitin ligase complex (GO:0019005); SCF-dependent proteasomal ubiquitin-dependent protein catabolic process (GO:0031146); ubiquitin binding (GO:0043130); ubiquitin protein ligase activity (GO:0061630)

Components:
1. RBX1 (E3 ubiquitin-protein ligase RBX1, UniProt P62877), 1 copy
2. SKP1 (S-phase kinase-associated protein 1, UniProt P63208), 1 copy
3. CUL1 (Cullin-1, UniProt Q13616), 1 copy
4. FBXO4 (F-box only protein 4, UniProt Q9UKT5), 1 copy

EC: 2.3.2.27
PDB structures: 1LDJ
hu.MAP: huMAP3_02231.1
Evidence: biological system reconstruction evidence based on inference from background scientific knowledge used in manual assertion (ECO:0005547)
References: PMID 15520277, PMID 33784509, PMID 34445249